1 reaction in ModelSEED biochemistry, ordered through shared intermediates.

1. ATP + beta-Alanine + L-Histidine <=> ADP + Phosphate + H+ + Carnosine
  carnosine-homocarnosine synthetase, rxn19261; EC 6.3.2.11

The MetaCyc pathway above is carnosine biosynthesis.
Classes: Metabolic Regulator Biosynthesis